Sporulation proteins

Organism: Bacillus subtilis 168
Source: SubtiWiki functional category

Parent categories: Lifestyles > Sporulation

Sub-categories: Spore coat proteins; Sporulation proteins/ other; Newly identified sporulation proteins (based on transcription profiling); Spore coat protein/ based on similarity; Small acid-soluble spore proteins
